LPS lipid A biosynthesis in Rhizorhabdus wittichii (strain DSM 6014 / CCUG 31198 / JCM 15750 / NBRC 105917 / EY 4224 / RW1) (Sphingomonas wittichii)

Class: Bacterial outer membrane biogenesis

Member: Bifunctional protein GlmU, gene glmU (Swit_4554), UniProt A5VF26, EC 2.7.7.23, 2.3.1.157
  alpha-D-glucosamine 1-phosphate + acetyl-CoA = N-acetyl-alpha-D-glucosamine 1-phosphate + CoA + H(+) [RHEA:13725]
  N-acetyl-alpha-D-glucosamine 1-phosphate + UTP + H(+) = UDP-N-acetyl-alpha-D-glucosamine + diphosphate [RHEA:13509]
  Cofactors: Mg(2+)
  Location: Cytoplasm
  Evidence for the pathway: by sequence model
